ERVWE1 expression mechanism due to activation of cAMP/PKA signaling pathway by CD9
The Relationship of the Mechanisms of the Pathogenesis of Multiple Sclerosis and the Expression of Endogenous Retroviruses. Vera R. Lezhnyova, et al. Biology (Basel). 2020 Dec;9(12):464. PMC7764762, F5

Text mining of the figure suggests these Homo sapiens genes: CD9, PRKACG, PRKAR1A, PRKAR2A, PRKAR2B, PRKACA, PRKACB, PRKAR1B, ERVW-1
